Selenocysteinyl-tRNA(Sec) biosynthesis in Shewanella baltica (strain OS223)

Class: Aminoacyl-tRNA biosynthesis

Sub-pathway: L-seryl-tRNA(Sec) from L-serine and tRNA(Sec)
Step 1 of 1: Serine--tRNA ligase, gene serS (Sbal223_2195), UniProt B8EET7, EC 6.1.1.11
  tRNA(Ser) + L-serine + ATP = L-seryl-tRNA(Ser) + AMP + diphosphate + H(+) [RHEA:12292]
  tRNA(Sec) + L-serine + ATP = L-seryl-tRNA(Sec) + AMP + diphosphate + H(+) [RHEA:42580]
  Location: Cytoplasm
  Function: Catalyzes the attachment of serine to tRNA(Ser). Is also able to aminoacylate tRNA(Sec) with serine, to form the misacylated tRNA L-seryl-tRNA(Sec), which will be further converted into selenocysteinyl-tRNA(Sec).
  Evidence for the pathway: by sequence model
